ethofenprox
organism not stated, Comparative Toxicogenomics Database, MeSH C076840

Ethofenprox results in decreased activity of protein:
- THRB (PMID 20410157)
